A biochemical reaction

Equation:
6-Sulfo-beta-D-quinovose + NAD+ <=> 6-Deoxy-6-sulfo-D-glucono-1,5-lactone + NADH + H+

Compounds:
- NAD+ (C00003, C21H28N7O14P2)
- NADH (C00004, C21H29N7O14P2)
- H+ (C00080, H)
- 6-Deoxy-6-sulfo-D-glucono-1,5-lactone (C21064, C6H10O8S)
- 6-Sulfo-beta-D-quinovose (C22078, C6H12O8S)

Substrate-product pairs:
- 6-Deoxy-6-sulfo-D-glucono-1,5-lactone / 6-Sulfo-beta-D-quinovose (RC00066)

Pathways:
- Sulfoquinovose metabolism (map00566)
- Metabolic pathways (map01100)

Modules:
- Sulfoquinovose degradation, sulfoglycolytic Entner-Doudoroff pathway, sulfoquinovose => (S)-3-sulfolactate (M01050)

This reaction is 6-deoxy-6-sulfo-D-glucopyranose:NAD+ 1-oxidoreductase.
KEGG reaction R13568

Enzymes:
- sulfoquinovose 1-dehydrogenase (EC 1.1.1.390)

Orthologs:
- sulfoquinovose 1-dehydrogenase (K28631)

References:
- Felux AK et al. Entner-Doudoroff pathway for sulfoquinovose degradation in Pseudomonas putida SQ1. Proc Natl Acad Sci U S A 112:E4298-305 (2015) PMID:26195800
